MTAP
Organism: Homo sapiens

Complexes listed under this subunit:
1. MTAP x2 [PDB; PDB:3oze, PDB:6dz2, PDB:6dz3, PDB:5tc5, PDB:3ozd]